Organism: Schizosaccharomyces pombe
Source: Gene Ontology annotations (PomBase)

Targets (6):
- hus5 (SPAC30D11.13), small ubiquitin-like modifier-conjugating enzyme Hus5: target of SUMO ligase activity, direct assay, during or as part of protein sumoylation, PMID 15359282
- top2 (SPBC1A4.03c), DNA topoisomerase II: target of SUMO ligase activity, direct assay, PMID 28552615
- cut3 (SPBC146.03c), condensin complex SMC subunit Smc4: target of SUMO ligase activity, experiment, PMID 31072933
- cnd3 (SPCC188.03), condensin complex non-SMC subunit Cnd3: target of SUMO ligase activity, experiment, PMID 31072933
- cnd2 (SPCC306.03c), condensin complex non-SMC subunit Cnd2: target of SUMO ligase activity, experiment, PMID 31072933
- lem2 (SPAC18G6.10), LEM domain nuclear inner membrane protein Heh1/Lem2: target of SUMO ligase activity, experiment, during or as part of centromere clustering at the mitotic interphase nuclear envelope, PMID 37970674

Protein: pli1
Regulator gene: SPAC1687.05, SUMO E3 ligase Pli1
